# rT3
Type: synthetic organic

Targets:
1. Thyroid hormone receptor-α [THRA] (agonist; human; PMID 2158622)
2. Thyroid hormone receptor-β [THRB] (agonist, selective; pKd 7.3; human; PMID 2158622)